Possible Homo sapiens genes, matched automatically to the figure's text: CD36, PDK1, MKKS

Caption: Signaling pathways described in ARPE19 cells. This cartoon depicts some of the pathways described in ARPE19 cells (, ) and photodamaged rat retina (). The PLA2-acyl-CoA:cholesterol acyltransferase-20-hydroxyeicosatetraenoic acid activation by oxLDL/7KCh has been described only in macrophages in relatively few articles (–). However, this pathway may help to explain the activation of the various NFκB-related pathways observed in ARPE19 and other cell types ().
Paper: Cholesterol oxidation in the retina: implications of 7KCh formation in chronic inflammation and age-related macular degeneration. Ignacio R. Rodríguez, et al. J Lipid Res. 2010 Oct;51(10):2847-2862. PMC2936760, F5
Pathway figure: Signaling pathways described in ARPE19 cells
